Multilayered regulation of secondary metabolism in medicinal plants
Multilayered regulation of secondary metabolism in medicinal plants. Yan Zhao, et al. Mol Hortic. 2023;3:11. PMC10514987, F4

Transcriptional regulation of secondary metabolites biosynthesis in medicinal plants. The pathway-specific functions of transcription factors are illustrated, with activators grouped in red and repressors in blue. Different medicinal plants contain a number of TFs involved in the biosynthesis pathway. An overview of a transcriptional network that is involved in SM biosynthesis in medicinal plants is presented in this review. A large number of positive TFs is identified, but the number of negative TFs is limited. Negative regulatory TFs also play a critical role in establishing the dynamic balance in plant secondary metabolism
